Hoxd11 (MGI:MGI:96203)
Organism: Mus musculus
Type: Gene Ontology causal activity model

Annotated activities:
- Hoxd11 acts causally upstream of or within skeletal system development (results in development of S4 vertebra) [PMID 12869760]
- Hoxd11 acts causally upstream of or within developmental growth (occurs in ulna) [PMID 14668414]
- Hoxd11 acts causally upstream of or within cartilage development involved in endochondral bone morphogenesis (results in development of ulna) [PMID 14668414]
- Hoxd11 acts causally upstream of or within branching involved in ureteric bud morphogenesis [PMID 11493536]
- Hoxd11 acts causally upstream of or within anterior/posterior pattern specification (occurs in pelvic girdle skeleton) [PMID 12869760]
- Hoxd11 acts causally upstream of or within pattern specification process (occurs in foot) [PMID 8900279]
- Hoxd11 acts causally upstream of or within proximal/distal pattern formation (occurs in hindlimb) [PMID 12869760]
- Hoxd11 acts causally upstream of or within dorsal/ventral pattern formation (occurs in metanephros) [PMID 11493536]
- Hoxd11 acts causally upstream of or within anterior/posterior pattern specification (occurs in sacral vertebra) [PMID 12869760]
- Hoxd11 acts causally upstream of or within embryonic limb morphogenesis [PMID 14668414]
- Hoxd11 acts causally upstream of or within skeletal system development (results in development of S3 vertebra) [PMID 12869760]
- Hoxd11 acts causally upstream of or within positive regulation of cell development [PMID 14668414]
- Hoxd11 acts causally upstream of or within regulation of gene expression [PMID 23760953]
- Hoxd11 acts causally upstream of or within skeletal system development (results in development of pelvic girdle skeleton) [PMID 12869760]
- Hoxd11 acts causally upstream of or within organ induction [PMID 12050119]
- Hoxd11 acts causally upstream of or within skeletal system development (results in development of S2 vertebra) [PMID 12869760]
- Hoxd11 acts causally upstream of or within pattern specification process (occurs in hand) [PMID 8900279]
- Hoxd11 acts causally upstream of or within regulation of chondrocyte differentiation [PMID 22916278]
- Hoxd11 acts causally upstream of or within developmental growth (occurs in radius) [PMID 14668414]
- Hoxd11 acts causally upstream of or within single fertilization [PMID 23760953]
- Hoxd11 acts causally upstream of or within skeletal system development [PMID 7925020]
- Hoxd11 acts causally upstream of or within metanephros development (results in development of metanephros) [PMID 12050119]
- Hoxd11 acts causally upstream of or within embryonic digit morphogenesis [PMID 12869760]
- Hoxd11 acts causally upstream of or within skeletal system development (results in development of S1 vertebra) [PMID 12869760]
- Hoxd11 acts causally upstream of or within proximal/distal pattern formation (occurs in forelimb) [PMID 12869760]
- Hoxd11 acts causally upstream of or within positive regulation of chondrocyte differentiation (occurs in ulna) [PMID 14668414]
- Hoxd11 acts causally upstream of or within cartilage development involved in endochondral bone morphogenesis (results in development of radius) [PMID 14668414]
- Hoxd11 acts causally upstream of or within positive regulation of chondrocyte differentiation (occurs in radius) [PMID 14668414]
- Hoxd11 acts causally upstream of or within embryonic skeletal joint morphogenesis [PMID 20978074]
- Hoxd11 acts causally upstream of or within embryonic forelimb morphogenesis [PMID 22916278]